# Zc3hc1 (zinc finger, C3HC type 1)

Organism: Mus musculus
Source: UbiBrowser, known E3 ligase substrates

E3 family: F-box

Substrates (1):
- Ccnb1 (cyclin B1): PMID 22199232
